Pathway figure: ML-hGRN for putative pluripotency renewal pathway in human embryonic stem cells
Paper: Bottom-up GGM algorithm for constructing multilayered hierarchical gene regulatory networks that govern biological pathways or processes. Sapna Kumari, et al. BMC Bioinformatics. 2016;17:132. PMC4797117, F2
Automatic matches of the figure's words to Homo sapiens gene names (unchecked): OTX2, FUS, REST, ZIC2, ENPP2, ZIC3, TRIM22, PRDM14, DPPA4, STAT3, SKIL, NFYB, PBX3, SET, ZNF580, SCML2, ZNF281, OPA1, CEBPZ, GTF2F2

Caption: Construction of ML-hGRN for putative pluripotency renewal pathway in human embryonic stem cells. a. Two-layered hGRN built with bottom-up GGM algorithm. The gene IDs represented by each symbol can be found in Additional file : Table S3. b. The network built with ARACNE algorithm. The input files for both bottom-up GGM algorithm and ARANCE include the expression profiles (microarrays) of 2189 transcription factors and 19 putative pathway genes identified from literature []. Only one layer was built and red nodes in the second layer represent the three master transcription factors known to control the pluripotency renewal. The gene IDs represented by each symbol can be found in Additional file : Table S4
